Organism: Mus musculus
Source: PhosphoSitePlus regulatory sites

Modified sites with a known effect (1):
- S411 phosphorylation: ERLVRYGsFNTVHTS | function: molecular association, regulation | process: cell cycle regulation; apoptosis, inhibited; transcription, induced | protein binding: 14-3-3 zeta (induced) | PMID 29363506

Protein: E2f7 (E2F transcription factor 7)
Protein type: Cell cycle regulation; DNA-binding; Transcription factor
UniProt: Q6S7F2
